# The Putative Lactococcus lactis Holin (LLHol) Family (TC 1.E.44)

Transporter Classification Database family. Class 1: Channels/Pores; subclass 1.E: Holins.

The LLHol Family consists of just a few proteins from Lactococcus lactis species and their phage. They are of small size (61 - 78 aas) and have one or two TMSs. They are not demonstrably homologous to members of other holin families.